bin1b (ZFIN:ZDB-GENE-030425-1)
Organism: Danio rerio
Type: Gene Ontology causal activity model

Annotated activities:
- bin1b acts causally upstream of or within cardiac muscle contraction [mutant phenotype: PMID 22138472]